Organism: Saccharomyces cerevisiae S288C
Source: Saccharomyces Genome Database

Repressed targets (1):
- YSH1 (YLR277C), cleavage polyadenylation factor subunit YSH1

Regulator: MPE1
Regulator gene: YKL059C, cleavage polyadenylation factor subunit MPE1
